Organism: Homo sapiens
EC: 2.3.2.13
Location: Cytoplasm
General function: Involved in protein-glutamine gamma-glutamyltransferase activity
Specific function: Catalyzes the cross-linking of proteins and the conjugation of polyamines to proteins. Contributes to the formation of the cornified cell envelope of keratinocytes.
Domains: Transglut_C (PF00927), Transglut_core (PF01841), Transglut_N (PF00868)

## Reactions
Protein glutamine + alkylamine = protein N(5)-alkylglutamine + Ammonia (experimental data)

## Associated metabolites
Calcium; Ammonia; L-Glutamine (PMID 17139284, 17016423, 15038793)

## Gene Ontology
Biological process: epidermis development; cellular protein modification process; peptide cross-linking
Cellular component: cytoplasm
Function: transferase activity, transferring amino-acyl groups; protein-glutamine gamma-glutamyltransferase activity; transferase activity, transferring acyl groups; transferase activity; catalytic activity
Molecular function: protein-glutamine gamma-glutamyltransferase activity; metal ion binding
Process: post-translational protein modification; protein modification process; macromolecule modification; peptide cross-linking; metabolic process; macromolecule metabolic process

## References
PMID 15489334, PMID 9452468, PMID 11390390, PMID 15290349, PMID 16380904

Protein: Protein-glutamine gamma-glutamyltransferase 5 (gene TGM5, UniProt O43548, HMDBP00679, locus 15q15.2); also called TG(X), TGX, TGase X, TGase-5, Transglutaminase X, Transglutaminase-5